Tgfbr3l
Organism: Mus musculus
Protein name: Transforming growth factor-beta receptor type 3-like protein

Ligands in cell-cell communication lists:
- Inhbb (Inhibin beta B chain): listed by ConnectomeDB2025; inferred from the human pair; PMID 34910520